Curated chemical-gene interactions, Comparative Toxicogenomics Database
Organism: Homo sapiens

Effects on cell and tissue processes:
- the compound results in increased autophagic cell death, in Prostate, Cell Line, Tumor (PMID 21661760)

Compound: cysmethynil (MeSH C530692)
